MNXR185527: reaction in the MetaNetX namespace

Reaction: Roquefortine L + Reduced flavin + O2 = glandicoline B + Flavin + H2O
Not balanced or not checked.
Compounds:
- Roquefortine L (MNXM1100960; keggC:C22170), C22H21N5O3, charge 0, SMILES C=CC(C)(C)C12CC3C(=O)N/C(=C/C4=CNC=N4)C(=O)N3C1=[N+]([O-])C1=CC=CC=C12
- Reduced flavin (MNXM728242; seedM:cpd21035), C12H11N4O2*, charge 0, SMILES [*]N1C2=CC(C)=C(C)C=C2NC2C(=O)NC(=O)N=C21
- O2 (MNXM735438; chebi:15379), O2, charge 0, SMILES O=O
- glandicoline B (MNXM1363717; seedM:cpd35466), C22H21N5O4, charge 0, SMILES C=CC(C)(C)C12CC(=O)C(=O)N3/C(=C/C4=CNC=N4)C(=O)NC31N(O)C1=CC=CC=C12
- Flavin (MNXM729101; seedM:cpd11630), C12H9N4O2*, charge 0, SMILES [*]N1C2=CC(C)=C(C)C=C2N=C2C(=O)NC(=O)N=C21
- H2O (WATER; mnx:WATER), H2O, charge 0, SMILES [H]O[H]

The same reaction in each source database:
- ModelSEED rxn44088: O2 + Reduced flavin + roquefortine L = H2O + H+ + Flavin + glandicoline B
